Reaction: MocA-M1 + PaoD = Enzyme-ligand complex
Not balanced or not checked.
Compounds:
- MocA-M1 (MNXM1137195; sabiorkM:31435)
- PaoD (MNXM1137204; sabiorkM:31444)
- Enzyme-ligand complex (MNXM162296; sabiorkM:29030)

The same reaction in each source database:
- SABIO-RK: MocA-M1 + PaoD = Enzyme-ligand complex

Names: molybdenum cofactor cytidylyltransferase
EC numbers: 2.7.7.76 (molybdenum cofactor cytidylyltransferase)
Source identifiers: SABIO-RK 15329
MetaNetX MNXR194789
